MNXR147211: benzoate 4-monooxygenase

Reaction: 4-hydroxybenzoate (MNXM164) + an oxidized flavin (MNXM729100) + H2O (WATER) = benzoate (MNXM217) + a reduced flavin (MNXM728238) + O2 (MNXM735438)
Not balanced or not checked.
Compounds:
- 4-hydroxybenzoate (MNXM164; chebi:17879), C7H5O3, charge -1, SMILES O=C([O-])C1=CC=C(O)C=C1
- an oxidized flavin (MNXM729100; chebi:60531), C12H8N4O2*, charge -1, SMILES [*]N1C2=CC(C)=C(C)C=C2N=C2C(=O)[N-]C(=O)N=C21
- H2O (WATER; mnx:WATER), H2O, charge 0, SMILES [H]O[H]
- benzoate (MNXM217; chebi:16150), C7H5O2, charge -1, SMILES O=C([O-])C1=CC=CC=C1
- a reduced flavin (MNXM728238; chebi:62787), C12H11N4O2*, charge 0, SMILES [*]N1C2=CC(C)=C(C)C=C2NC2=C1NC(=O)NC2=O
- O2 (MNXM735438; chebi:15379), O2, charge 0, SMILES O=O
EC numbers: 1.14.14.92 (benzoate 4-monooxygenase)

The same reaction in each source database:
- MetaCyc BENZOATE-4-MONOOXYGENASE-RXN: benzoate + dioxygen + a reduced [NADPH-hemoprotein reductase] => 4-hydroxybenzoate + H2O + an oxidized [NADPH-hemoprotein reductase]
